UROD (Homo sapiens): relations recorded in Comparative Toxicogenomics Database
This database curates links between chemicals and genes. Its gene-to-gene pairs are inferred by rule, often only because both genes are linked to the same chemical, so the cited papers may not show a direct effect.

UROD catalyses a step that precedes the step catalysed by IL1B [PMID 21270338].
UROD changes the state of ATP5PF [PMID 15949477, 21270338]; BCL2 [PMID 17136320, 21270338]; BID [PMID 19464277, 21270338, 23660334]; CASP3 [PMID 19464277, 21270338, 23660334, 26884717]; IL2 [PMID 21270338, 22429591]; ITIH1 [PMID 16325539, 16768462]; ITIH2 [PMID 16325539, 16768462]; KCNE1 [PMID 16325539, 16909339]; KCNH3 [PMID 12193184, 16325539]; KCNQ1 [PMID 16325539, 16909339]; MARCO [PMID 16325539, 18836211]; MMP2 [PMID 11929863, 17561096, 21270338]; PARP1 [PMID 21270338, 24100277]; PRL [PMID 6197504, 16325539]; PRLR [PMID 6197504, 16325539]; PRNP [PMID 19697239, 21270338]; PTK2 [PMID 16124896, 17888894, 19464277, 21270338, 22440610, 22710416 and 2 more]; TNFAIP6 [PMID 16325539, 16768462]; TP53 [PMID 17136320, 21270338, 22886373].
UROD controls consumption of ethanol [PMID 21270338].
UROD controls production of Phosphorus [PMID 16325539]; Sulfur [PMID 16325539]; barium(0) [PMID 16325539]; magnesium atom [PMID 16325539]; reactive oxygen species [PMID 21270338].
UROD has its state changed by AQP7 [PMID 11972053, 32406909]; AQP9 [PMID 11972053, 19341753, 32406909]; AS3MT [PMID 28537708, 32406909]; CTSL [PMID 23968587, 32406909]; GSTO1 [PMID 16930657, 32406909]; OGA; PNP [PMID 12928150, 19248796, 32406909]; SLCO1B1 [PMID 16479312, 32406909].
UROD is affected by 2,4-dibromophenyl 2,4,6-tribromophenyl ether [PMID 31675489]; 3,3',5,5'-tetrabromobisphenol A [PMID 31675489]; 4,4'-sulfonyldiphenol [PMID 34186270]; Arsenic Trioxide [PMID 19364129]; Bisphenol B [PMID 34186270]; CGP 52608 [PMID 28238834]; FREE Fe [PMID 12030801]; Iron [PMID 12030801]; Mercury [PMID 15967199]; Nodakenin; Resveratrol [PMID 23557933]; Vincristine [PMID 23649840]; Vitamin E [PMID 12030801]; alcohol [PMID 12030801]; aristolochic acid A [PMID 33212167]; arsenite(3-) [PMID 32406909]; atrazine [PMID 22378314]; bisphenol A [PMID 31675489, 37567409]; cadmium atom [PMID 35301059]; chloropicrin [PMID 26352163]; coumarin [PMID 35688186]; decabromodiphenyl ether [PMID 31675489]; diazinon [PMID 22964155]; enzyme inhibitor [PMID 23301498]; ivermectin [PMID 32959892].
UROD is affected by methyl methanesulfonate [PMID 23649840]; methylmercury chloride [PMID 28001369]; paracetamol [PMID 21420995, 29067470, 33387578]; quercetin [PMID 21632981]; scopolin; sunitinib [PMID 31533062]; uroporphyrinogen [PMID 17360334]; valproic acid [PMID 29154799].
UROD is in a complex with G3BP1; RORA.